1,3,7-Trimethyluric acid (cpd15077) in ModelSEED biochemistry

formula C8H10N4O3, charge 0, mass 210.0; SMILES Cn1c(=O)c2c([nH]c(=O)n2C)n(C)c1=O; InChIKey BYXCFUMGEBZDDI-UHFFFAOYSA-N

Synonyms: 1,3,7-Trimethylurate; 1,3,7-trimethyl-2,3,6,7,8,9-hexahydro-1H-purine-2,6,8-trione; 1,3,7-trimethyl-7,9-dihydro-1H-purine-2,6,8(3H)-trione; 1,3,7-trimethylurate; 7,9-dihydro-1,3,7-trimethyl-1H-purine-2,6,8(3H)-trione; 8-oxocaffeine; 8-oxy-caffeine

KEGG C16361; MetaCyc CPD-12480; ChEBI 691622

Formed in:
- O2 + 2 H+ + Caffeine => H2O + 1,3,7-Trimethyluric acid (rxn07770, EC 1.17.5.-, 1.17.5.2)
- H2O + O2 + Caffeine => H2O2 + 1,3,7-Trimethyluric acid (rxn21902)
- H2O + Caffeine + Ubiquinones <=> 1,3,7-Trimethyluric acid + Ubiquinols (rxn21903, EC 1.17.5.2)
- Caffeine => 1,3,7-Trimethyluric acid (rxn21930)
- H2O + Caffeine + Ubiquinone-8 => 1,3,7-Trimethyluric acid + Ubiquinol-8 (rxn37082, EC 1.17.5.2)
- H2O + Ubiquinone-9 + Caffeine => 1,3,7-Trimethyluric acid + ubiquinol(9) (rxn37083, EC 1.17.5.2)
- H2O + Caffeine + Ubidecarenone => 1,3,7-Trimethyluric acid + ubiquinol(10) (rxn37084, EC 1.17.5.2)
- H2O + Caffeine + Q <=> QH2 + 1,3,7-Trimethyluric acid (rxn39881)
- H2O + Caffeine + Ubiquinone-0 => 1,3,7-Trimethyluric acid + 2,3-dimethoxy-5-methyl-1,4-benzoquinol (rxn49807)
- H2O + Caffeine + a ubiquinone <=> 1,3,7-Trimethyluric acid + a ubiquinol (rxn52411)
Consumed in:
- O2 + 2 H+ + 1,3,7-Trimethyluric acid => CO2 + 3,6,8-Trimethylallantoin (rxn07771, EC 1.7.3.3)
- 2 H2O + O2 + 1,3,7-Trimethyluric acid => CO2 + H2O2 + 3,6,8-Trimethylallantoin (rxn15710, EC 1.7.3.3)
- 1,3,7-Trimethyluric acid + Methylated-methyl-acceptors <=> H+ + 1,3,7,9-tetramethylurate + Demethylated-methyl-acceptors (rxn21931)
- 2 H2O + 3 O2 + 4 H+ + 2 1,3,7-Trimethyluric acid => 2 CO2 + 2 H2O2 + 2 3,6,8-Trimethylallantoin (rxn31539)
- NADH + O2 + H+ + 1,3,7-Trimethyluric acid => H2O + NAD + 1,3,7-trimethyl-5-hydroxyisourate (rxn47409, EC 1.14.13.212)
- S-Adenosyl-L-methionine + 1,3,7-Trimethyluric acid <=> S-Adenosyl-homocysteine + H+ + 1,3,7,9-tetramethylurate (rxn55886)